Left side:
- 1,2-dihexadecanoyl-sn-glycero-3-phospho-(1D-myo-inositol-3-phosphate) [1,2-dipalmitoyl-sn-glycero-3-phospho-(1'D-myo-inositol-3'-phosphate)(3−)]: CHEBI:78995; formula C41H77O16P2, charge -3; SMILES CCCCCCCCCCCCCCCC(=O)OC[C@H](COP(=O)([O-])O[C@@H]1[C@H](O)[C@H](OP(=O)([O-])[O-])[C@@H](O)[C@H](O)[C@H]1O)OC(=O)CCCCCCCCCCCCCCC
- ATP [ATP(4−)]: CHEBI:30616; formula C10H12N5O13P3, charge -4; SMILES Nc1ncnc2c1ncn2[C@@H]1O[C@H](COP(=O)([O-])OP(=O)([O-])OP(=O)([O-])[O-])[C@@H](O)[C@H]1O
Right side:
- 1,2-dihexadecanoyl-sn-glycero-3-phospho-(1D-myo-inositol-3,5-bisphosphate) [1,2-dipalmitoyl-sn-glycero-3-phospho-(1'-D-myo-inositol-3',5'-bisphosphate)(5−)]: CHEBI:78994; formula C41H76O19P3, charge -5; SMILES CCCCCCCCCCCCCCCC(=O)OC[C@H](COP(=O)([O-])O[C@@H]1[C@H](O)[C@H](OP(=O)([O-])[O-])[C@@H](O)[C@H](OP(=O)([O-])[O-])[C@H]1O)OC(=O)CCCCCCCCCCCCCCC
- ADP [ADP(3−)]: CHEBI:456216; formula C10H12N5O10P2, charge -3; SMILES Nc1ncnc2c1ncn2[C@@H]1O[C@H](COP(=O)([O-])OP(=O)([O-])[O-])[C@@H](O)[C@H]1O
- H(+) [hydron]: CHEBI:15378; formula H, charge 1; SMILES [H+]
Reaction SMILES (left to right): CCCCCCCCCCCCCCCC(=O)OC[C@H](COP(=O)([O-])O[C@@H]1[C@H](O)[C@H](OP(=O)([O-])[O-])[C@@H](O)[C@H](O)[C@H]1O)OC(=O)CCCCCCCCCCCCCCC.NC1=NC=NC2=C1N=CN2[C@@H]1O[C@H](COP(=O)([O-])OP(=O)([O-])OP(=O)([O-])[O-])[C@@H](O)[C@H]1O>>CCCCCCCCCCCCCCCC(=O)OC[C@H](COP(=O)([O-])O[C@@H]1[C@H](O)[C@H](OP(=O)([O-])[O-])[C@@H](O)[C@H](OP(=O)([O-])[O-])[C@H]1O)OC(=O)CCCCCCCCCCCCCCC.NC1=NC=NC2=C1N=CN2[C@@H]1O[C@H](COP(=O)([O-])OP(=O)([O-])[O-])[C@@H](O)[C@H]1O.[H+]
Status: approved, chemically balanced.

Enzymes curated in Swiss-Prot (1 proteins, 1 organisms):
- Saccharomyces cerevisiae (strain ATCC 204508 / S288c) (Baker's yeast): FAB1, 1-phosphatidylinositol 3-phosphate 5-kinase FAB1 (P34756; physiological direction left-to-right; experimental; PMID:9811604)

Literature: PMID:9811604

These participants make up RHEA:42348: 1,2-dihexadecanoyl-sn-glycero-3-phospho-(1D-myo-inositol-3-phosphate) + ATP = 1,2-dihexadecanoyl-sn-glycero-3-phospho-(1D-myo-inositol-3,5-bisphosphate) + ADP + H(+)
Gene Ontology function: GO:0000285 1-phosphatidylinositol-3-phosphate 5-kinase activity
Specific form of: a 1,2-diacyl-sn-glycero-3-phospho-(1D-myo-inositol-3-phosphate) + ATP = a 1,2-diacyl-sn-glycero-3-phospho-(1D-myo-inositol-3,5-bisphosphate) + ADP + H(+) (RHEA:13609)
